# Trf (TBP-related factor)

Organism: Drosophila melanogaster
Source: DroID transcription factor to gene interactions

Targets from REDfly-18-JAN-11 (1):
- tud (tudor)
